4-(ethylcarboxyl)-2'-(hydroxyiminomethyl)-1,1'-(phenylene-1,3-diyl)-bispyridinium
Homo sapiens, Comparative Toxicogenomics Database, MeSH C000604114

4-(ethylcarboxyl)-2'-(hydroxyiminomethyl)-1,1'-(phenylene-1,3-diyl)-bispyridinium results in decreased activity of protein:
- ACHE, BCHE (PMID 31276662)
